Pathway figure: DACH1 mutation frequency in endometrial cancer is associated with high tumor mutation burden
Paper: DACH1 mutation frequency in endometrial cancer is associated with high tumor mutation burden. McKayla J. Riggs, et al. PLoS One. 2020;15(12):e0244558. PMC7773279, F4

Caption: (A) Pathway analysis of genes differentially expressed between DACH1 mutated patients and wild-type. (B) Network analysis of the pathways differentially expressed between DACH1 mutated patients and wild-type.
